Methylmercury Compounds
Phoca vitulina, Comparative Toxicogenomics Database, MeSH D008767

Methylmercury Compounds results in decreased expression of mRNA:
- IL2, TGFB1 (PMID 18959786)

Methylmercury Compounds results in increased expression of mRNA:
- IL2, IL4 (PMID 20131603)
